Shewanella oneidensis MR-1 anaerobic carbon metabolism pathway
Anaerobic Central Metabolic Pathways in Shewanella oneidensis MR-1 Reinterpreted in the Light of Isotopic Metabolite Labeling . Yinjie J. Tang, et al. J Bacteriol. 2007 Feb;189(3):894-901. PMC1797319, F1

Shewanella oneidensis MR-1 anaerobic carbon metabolism pathway. The solid arrows denote the central metabolic pathways, and the dotted arrows denote the serine pathway. The TCA cycle was proposed to be branched (e.g., OXO→SUC). Glycine was proposed to condense with formaldehyde to form serine, with serine then entering into TCA cycle reactions as oxaloacetate, consuming one NADH2 and one ATP in the process. Abbreviations: CIT, citrate; ICT, isocitrate; MAL, malate; OAA, oxaloacetate; OXO, 2-ketoglutarate; PEP, phosphoenolpyruvate; FUM, fumarate; SUC, succinate; PGA, 3-phosphoglycerate; Glu, glutamate; Asp, aspartate; Gly, glycine; Phe, phenylalanine; C1, 5,10-Me-THF (N5,N10-methylene-H4 folate); EMP, Embden-Meyerhof pathway; PPP, pentose phosphate pathway; ED, Entner-Doudoroff pathway; TCA, tricarboxylic acid cycle. (Adapted from reference .)

Automatic matches of the figure's words to Homo sapiens gene names (unchecked): CIT, MAL, AN
